TCA cycle IV (2-oxoglutarate decarboxylase) (MetaCyc pathway; reactions matched in BKMS-react)

- L-lactate dehydrogenase (EC 1.1.1.27) [Homo sapiens LDHAL6A, LDHAL6B, LDHA, LDHB, LDHC; Mus musculus Ldha, Ldhb, Ldhc; Bacillus subtilis subsp. subtilis str. 168 ldh]; D-lactate dehydrogenase (EC 1.1.1.28) [Escherichia coli K-12 ldhA]; malate dehydrogenase [NAD(P)+] (EC 1.1.1.299); L-2-hydroxycarboxylate dehydrogenase (NAD+) (EC 1.1.1.337); malate dehydrogenase (EC 1.1.1.37) [Homo sapiens MDH1, MDH2, PHGDH; Mus musculus Mdh1, Mdh2; Saccharomyces cerevisiae S288C MDH2, MDH1, MDH3; Escherichia coli K-12 mdh; Arabidopsis thaliana MDH1, MDH2, MDH3, At1g53240, At3g15020, At3g47520, PMDH1, PMDH2; Bacillus subtilis subsp. subtilis str. 168 mdh]; L-2-hydroxycarboxylate dehydrogenase [NAD(P)+] (EC 1.1.1.375); malate dehydrogenase (oxaloacetate-decarboxylating) (EC 1.1.1.38) [Homo sapiens ME2; Mus musculus Me2; Saccharomyces cerevisiae S288C MAE1; Escherichia coli K-12 maeA; Bacillus subtilis subsp. subtilis str. 168 mleA, maeA, malS]; hydroxypyruvate reductase (EC 1.1.1.81) [Homo sapiens GRHPR; Mus musculus Grhpr; Saccharomyces cerevisiae S288C GOR1; Escherichia coli K-12 ghrA, ghrB; Arabidopsis thaliana HPR2, HPR3]; malate dehydrogenase (NADP+) (EC 1.1.1.82) [Arabidopsis thaliana At5g58330]; 3-isopropylmalate dehydrogenase (EC 1.1.1.85) [Saccharomyces cerevisiae S288C LEU2; Escherichia coli K-12 leuB; Arabidopsis thaliana IMDH1, IMDH2, IMDH3; Bacillus subtilis subsp. subtilis str. 168 leuB]; phosphoglycerate dehydrogenase (EC 1.1.1.95) [Homo sapiens PHGDH; Mus musculus Phgdh; Saccharomyces cerevisiae S288C SER33, SER3; Escherichia coli K-12 serA; Arabidopsis thaliana PGDH1, PGDH2, PGDH3; Bacillus subtilis subsp. subtilis str. 168 serA]; diiodophenylpyruvate reductase (EC 1.1.1.96): (S)-malate + NAD+ = oxaloacetate + NADH + H+
   note: natural substrates
   ids: KEGG R00342; MetaCyc MALATE-DEH-RXN,RXN-10813_WOP; SABIO-RK 113; BRENDA BR29300,BS188027
- fumarate hydratase (EC 4.2.1.2) [Homo sapiens FH; Mus musculus Fh; Saccharomyces cerevisiae S288C FUM1; Escherichia coli K-12 fumA, fumB, fumC, fumD, fumE; Arabidopsis thaliana FUM1, FUM2; Bacillus subtilis subsp. subtilis str. 168 fumC]; (S)-2-methylmalate dehydratase (EC 4.2.1.34): (S)-malate = fumarate + H2O
   note: natural substrates
   ids: KEGG R01082; MetaCyc FUMHYDR-RXN; SABIO-RK 256; BRENDA BR3389
- citrate (Si)-synthase (EC 2.3.3.1) [Homo sapiens CS; Mus musculus Cs; Saccharomyces cerevisiae S288C CIT1, CIT3]; homocitrate synthase (EC 2.3.3.14) [Saccharomyces cerevisiae S288C LYS20, LYS21]; citrate synthase (unknown stereospecificity) (EC 2.3.3.16) [Saccharomyces cerevisiae S288C CIT2; Escherichia coli K-12 gltA, prpC; Arabidopsis thaliana CSY1, CSY2, CSY3, CSY4, CSY5; Bacillus subtilis subsp. subtilis str. 168 citZ, citA, mmgD]; citrate (Re)-synthase (EC 2.3.3.3): acetyl-CoA + H2O + oxaloacetate = citrate + CoA
   note: (pro-S)-carboxymethyl-forming (ec 2.3.3.1)   (pro-R)-carboxymethyl-forming (ec 2.3.3.3)   unknown stereospecificity (ec 2.3.3.16); The mammalian citrate synthase is located solely in the mitochondrial matrix. Citrate enters the mitochondrial matrix to react with the enzyme. Experiments done in rat liver indicate that this reaction is physiologically irreversible |CITS: [7060582]|. The reaction occurs in peroxisome in fungi |CITS: [1897942]| and plants |CITS: [15923350]| and in bacterial cytosol |CITS: [4211224]|.; natural substrates
   ids: KEGG R00351; MetaCyc CITSYN-RXN; SABIO-RK 267; BRENDA BR44118
- isocitrate dehydrogenase (NADP+) (EC 1.1.1.42) [Homo sapiens IDH1, IDH2; Mus musculus Idh1, Idh2; Saccharomyces cerevisiae S288C IDP2, IDP3, IDP1; Escherichia coli K-12 icd; Arabidopsis thaliana CICDH, At5g14590, ICDH; Bacillus subtilis subsp. subtilis str. 168 icd]: D-isocitrate + NADP+ = 2-oxoglutarate + CO2 + NADPH
   note: natural substrates
   ids: MetaCyc ISOCITDEH-RXN; SABIO-RK 14842,15247; BRENDA BS370920
- succinate dehydrogenase (EC 1.3.5.1) [Homo sapiens SDHA, SDHB; Mus musculus Sdha, Sdhb; Saccharomyces cerevisiae S288C SDH1, SDH2, YJL045W; Escherichia coli K-12 frdA, frdB, sdhA, sdhB; Arabidopsis thaliana SDH1-1, SDH1-2, SDH2-1, SDH2-2, SDH2-3; Bacillus subtilis subsp. subtilis str. 168 sdhA, sdhB]: electron-transfer quinone + succinate = electron-transfer quinol + fumarate
   note: natural substrates
   ids: MetaCyc RXN-14971
- 2-methylcitrate dehydratase (2-methyl-trans-aconitate forming) (EC 4.2.1.117); aconitate hydratase (EC 4.2.1.3) [Homo sapiens ACO1, ACO2; Mus musculus Aco1, Aco2; Saccharomyces cerevisiae S288C ACO1; Escherichia coli K-12 acnA, acnB, prpD; Arabidopsis thaliana ACO1, ACO2, ACO3; Bacillus subtilis subsp. subtilis str. 168 citB]; no enzyme assigned: citrate = cis-aconitate + H2O
   note: natural substrates
   ids: KEGG R01325; MetaCyc ACONITATEDEHYDR-RXN; SABIO-RK 268; BRENDA BR419
- 2-oxoglutarate decarboxylase (EC 4.1.1.71); branched-chain-2-oxoacid decarboxylase (EC 4.1.1.72) [Saccharomyces cerevisiae S288C ARO10, PDC1, PDC5, PDC6, THI3]: 2-oxoglutarate = succinate semialdehyde + CO2
   note: natural substrates
   ids: KEGG R00272; MetaCyc RXN-7774; SABIO-RK 773; BRENDA BR48315
- no enzyme assigned: cis-aconitate + H2O = D-threo-isocitrate
   note: natural substrates
   ids: MetaCyc ACONITATEHYDR-RXN
- succinate-semialdehyde dehydrogenase [NAD(P)+] (EC 1.2.1.16) [Saccharomyces cerevisiae S288C UGA2; Escherichia coli K-12 sad]; succinate-semialdehyde dehydrogenase (NAD+) (EC 1.2.1.24) [Homo sapiens ALDH2, ALDH5A1; Mus musculus Aldh2, Aldh5a1; Escherichia coli K-12 puuC; Arabidopsis thaliana ALDH5F1]; 2,5-dioxovalerate dehydrogenase (EC 1.2.1.26) [Bacillus subtilis subsp. subtilis str. 168 gucD]; succinate-semialdehyde dehydrogenase (NADP+) (EC 1.2.1.79) [Escherichia coli K-12 gabD; Bacillus subtilis subsp. subtilis str. 168 gabD]; aldose reductase (EC 1.1.1.21) [Homo sapiens AKR1B1; Mus musculus Akr1b7, Akr1b8, Akr1b1; Saccharomyces cerevisiae S288C GRE3]: succinate semialdehyde + NADP+ + H2O = succinate + NADPH + H+
   note: NADH (see R00713); natural substrates
   ids: KEGG R00714; MetaCyc RXN0-5293,SUCCSEMIALDDEHYDROG-RXN; SABIO-RK 1086; BRENDA BR29388
Gene names in square brackets are Swiss-Prot proteins with that EC number.